Diversity in GPCR-mediated regulation of Wnt/Beta-catenin
G Protein-Coupled Receptor Signaling in Stem Cells and Cancer. Jennifer R. Lynch, et al. Int J Mol Sci. 2016 May;17(5):707. PMC4881529, F3

Diversity in GPCR-mediated regulation of Wnt/β-catenin. Wnt stimulation of the Fzd/β-catenin pathway activates the phosphoprotein Dvl, leading to inhibition of the β-catenin destruction complex composed of APC, the serine/threonine kinase glycogen synthase kinase 3β (GSK-3β) and Axin [,]. Cytoplasmic β-catenin then translocates to the nucleus, where it cooperates with the Tcf/Lef transcription factors to modify transcription of a set of Wnt target genes, primarily cell cycle regulators []. EP, a GPCR, utilizes distinct mechanisms to regulate β-catenin expression in cancer. EP promotes cancer cell growth by modulating a Gas-Axin-β-catenin signaling axis []. Binding of the PGE2 agonist activates Gαs, which binds to Axin displacing APC from the destruction complex leading to stabilization and translocation of active β-catenin []. The diversity of GPCR signaling allows cancer cells to harness varying mechanisms to control key oncogenic targets. ↓: signaling activation; ⊥: signaling inhibition; grey curved arrow indicates translocation; dashed line represents nucleus.

Candidate Homo sapiens genes, from OCR of the figure and alias matching: CTNNB1, APC, GSK3B
